(E)-6-hydroxyferuloyl-CoA = scopoletin + CoA
Rhea reaction RHEA:57860

Participants:
- (E)-6-hydroxyferuloyl-CoA [trans-6-hydroxyferuloyl-CoA(4−)]: CHEBI:142390; formula C31H40N7O20P3S, charge -4; SMILES COc1cc(/C=C/C(=O)SCCNC(=O)CCNC(=O)C(O)C(C)(C)COP(=O)([O-])OP(=O)([O-])OC[C@H]2O[C@@H](n3cnc4c(N)ncnc43)[C@H](O)[C@@H]2OP(=O)([O-])[O-])c(O)cc1O
- scopoletin: CHEBI:17488; formula C10H8O4, charge 0; SMILES COc1cc2ccc(=O)oc2cc1O
- CoA [coenzyme A(4−)]: CHEBI:57287; formula C21H32N7O16P3S, charge -4; SMILES CC(C)(COP(=O)([O-])OP(=O)([O-])OC[C@H]1O[C@@H](n2cnc3c(N)ncnc32)[C@H](O)[C@@H]1OP(=O)([O-])[O-])[C@@H](O)C(=O)NCCC(=O)NCCS
Reaction SMILES (left to right): COC1=CC(/C=C/C(=O)SCCNC(=O)CCNC(=O)C(O)C(C)(C)COP(=O)([O-])OP(=O)([O-])OC[C@H]2O[C@@H](N3C=NC4=C3N=CN=C4N)[C@H](O)[C@@H]2OP(=O)([O-])[O-])=C(O)C=C1O>>COC1=C(O)/C=C2/OC(=O)C=C/C2=C\1.CC(C)(COP(=O)([O-])OP(=O)([O-])OC[C@H]1O[C@@H](N2C=NC3=C2N=CN=C3N)[C@H](O)[C@@H]1OP(=O)([O-])[O-])[C@@H](O)C(=O)NCCC(=O)NCCS
Status: approved, chemically balanced.
Cross-references: MetaCyc RXN-12350; KEGG R11550
Comment: This reaction can occur spontaneously.

Enzymes curated in Swiss-Prot (2 proteins, 1 organisms):
- Arabidopsis thaliana (Mouse-ear cress): F6'H2, Feruloyl CoA ortho-hydroxylase 2 (Q9C899; experimental; PMID:18547395); F6'H1, Feruloyl CoA ortho-hydroxylase 1 (Q9LHN8; physiological direction left-to-right; experimental; PMID:18547395, PMID:29581584)

Literature: PMID:18547395, PMID:25993561
